Reactions and enzymes of one metabolic pathway
1. 2 pyruvate = 2-acetolactate + CO2
   enzyme: pyruvate decarboxylase (EC 4.1.1.1) [Arabidopsis thaliana PDC1, PDC2, PDC3, PDC4]; acetolactate synthase (EC 2.2.1.6) [Saccharomyces cerevisiae S288C ILV2; Escherichia coli K-12 ilvB, ilvG, ilvH, ilvI, ilvM, ilvN; Arabidopsis thaliana ALS; Bacillus subtilis subsp. subtilis str. 168 ilvB, ilvH, alsS]
   note: TPP-dependent enzymatic reaction (R00014+R03050); TPP-dependent enzymatic reaction (R00014+R04672); natural substrates
   ids: KEGG R00006,R00226; MetaCyc ACETOLACTSYN-RXN; SABIO-RK 6473,749; BRENDA BR37100,BS386675
2. (2R)-2,3-dihydroxy-3-methylbutanoate + NADP+ = (2S)-2-hydroxy-2-methyl-3-oxobutanoate + NADPH + H+
   enzyme: ketol-acid reductoisomerase [NAD(P)+] (EC 1.1.1.383); ketol-acid reductoisomerase (NADP+) (EC 1.1.1.86) [Saccharomyces cerevisiae S288C ILV5; Escherichia coli K-12 ilvC; Arabidopsis thaliana At3g58610; Bacillus subtilis subsp. subtilis str. 168 ilvC]
   note: NAD+ (see R10916); natural substrates
   ids: KEGG R04439; MetaCyc ACETOLACTREDUCTOISOM-RXN,RXN-16061; SABIO-RK 4125; BRENDA BR47598
3. L-valine + 2-oxoglutarate = 3-methyl-2-oxobutanoate + L-glutamate
   enzyme: 2-aminoadipate transaminase (EC 2.6.1.39) [Homo sapiens AADAT; Mus musculus Aadat; Saccharomyces cerevisiae S288C ARO8]; branched-chain-amino-acid transaminase (EC 2.6.1.42) [Homo sapiens BCAT1, BCAT2; Mus musculus Bcat1, Bcat2; Saccharomyces cerevisiae S288C BAT1, BAT2; Escherichia coli K-12 ilvE; Arabidopsis thaliana BCAT1, BCAT2, BCAT3, BCAT5, BCAT6; Bacillus subtilis subsp. subtilis str. 168 ilvE, ilvK]; leucine transaminase (EC 2.6.1.6); valine-pyruvate transaminase (EC 2.6.1.66) [Escherichia coli K-12 avtA]; (R)-amine:2-oxo acid transaminase (EC 2.6.1.B21)
   note: Also acts on L-isoleucine and L-leucine.; natural substrates
   ids: KEGG R01214; MetaCyc BRANCHED-CHAINAMINOTRANSFERVAL-RXN; SABIO-RK 1446; BRENDA BS356553
4. (R)-2,3-Dihydroxy-3-methylbutanoate <=> 3-Methyl-2-oxobutanoic acid + H2O
   enzyme: dihydroxy-acid dehydratase (EC 4.2.1.9) [Saccharomyces cerevisiae S288C ILV3; Escherichia coli K-12 ilvD; Arabidopsis thaliana DHAD; Bacillus subtilis subsp. subtilis str. 168 ilvD]
   note: natural substrates
   ids: KEGG R04441; MetaCyc DIHYDROXYISOVALDEHYDRAT-RXN
Gene names in square brackets are Swiss-Prot proteins with that EC number.

Pathway: L-valine biosynthesis (MetaCyc pathway; reactions matched in BKMS-react)